Molecular mechanisms underlying the role of SERPINE1/PAI-1 as a switch between cell differentiation and senescence
PAI-1: A Key Signal at the Crossroads of Stem Cell Differentiation and Senescence. Jihan Ke, et al. Int J Mol Sci. 2026 Jan;27(1). PMC12785347, F4

Molecular mechanisms underlying the role of SERPINE1/PAI-1 as a switch between cell differentiation and senescence. The schematic illustrates the intracellular signaling cascades by which PAI-1 directs cell fate. (Bottom Panel) Senescence Pathways: PAI-1 promotes cellular senescence through multiple mechanisms: (i) The P53/P21/pRb pathway and P16 activation trigger cell cycle arrest; (ii) PAI-1 can act on P53 through proteasome to stabilize it and interact with P53. (iii) IGFBP3 is downstream of PAI-1, pharmacological agents like TM5441 inhibit PAI-1. (iv) As2O3 acts on P53 through P38/JNK signaling to produce SASP such as β-galactosidase. (v) Accumulation of ROS and DDR promote the release of SASP, leading to osteoporosis, cardiovascular disease, and liver fibrosis. (Top Panel) Differentiation Pathways: PAI-1 regulates differentiation via distinct routes: (i) Modulation of PAR signaling affects adipocyte differentiation; (ii) Regulation of the MMPs and uPA/tPA signaling pathways by PAI-1 is important for the ECM, leading to pulmonary fibrosis. (iii) The TLR4/ERK pathway is implicated in neural differentiation (e.g., Parkinson’s disease context); (iv) In osteoblasts, Metformin downregulates miR-181a-5p, relieving the suppression of PAI-1 and enhancing RUNX2/OPN expression. SIRT6 also modulates these epigenetic landscapes. (v) SIRT7 upregulates P16 by inhibiting PAI-1 and affects the differentiation of chondrocytes. The “Traffic Light” represents the critical decision node where PAI-1 levels determine the shift between differentiation (Green/Go) and senescence (Red/Stop). Abbreviations: As2O3, arsenic trioxide; DDR, DNA damage response; ECM, extracellular matrix; ERK, extracellular signal-regulated kinase; JNK, c-Jun N-terminal kinase; LPS, lipopolysaccharide; MMP, matrix metalloproteinase; NF-κB, nuclear factor kappa-light-chain-enhancer of activated B cells; OPN, osteopontin; PAR, protease-activated receptor; Rb, retinoblastoma protein; ROS, reactive oxygen species; RUNX2, Runt-related transcription factor 2; SASP, senescence-associated secretory phenotype; SIRT, sirtuin; TLR4, Toll-like receptor 4; uPA, urokinase-type plasminogen activator; uPAR, urokinase plasminogen activator receptor. Created in BioRender. Ke, J. (2025) https://BioRender.com/e8qwrd2
